Hr83, Hormone receptor 83 (Drosophila melanogaster)

Lipid-related gene in the LIPID MAPS Proteome Database (LMP008973). Gene ID 40783. UniProt Q9VI12.

Synonyms: CG10296; DHR83; Dmel\CG10296; NR2E5
Map Location: 83E4-83E4
Similarity: Belongs to the nuclear hormone receptor family.
Similarity: Contains nuclear receptor DNA-binding domain.
GO function: ligand-activated sequence-specific DNA binding RNA polymerase II transcription factor activity (NAS); sequence-specific DNA binding (IEA); steroid hormone receptor activity (IEA); zinc ion binding (IEA)
GO process: intracellular receptor signaling pathway (NAS)
GO component: nucleus (IEA)
Domains: Nuclear hormone receptor, ligand-binding; Nuclear hormone receptor, ligand-binding, core; Zinc finger, NHR/GATA-type; Zinc finger, nuclear hormone receptor-type